PDP1: pathway-derived functional interactions
Reactome functional interaction network. Organism: Homo sapiens.

PDP1 acts on [catalysis] DLAT, DLD, PDHA1, PDHA2, PDHB, PDHX.
PDP1 is functionally linked, without direction, to [same complex] PDPR.